MNXR167150: phospholipase D

Reaction: 1-O-(1Z-alkenyl)-2-acyl-sn-glycero-3-phosphate (MNXM1107264) + H(+) (MNXM1) + ethanolamine (MNXM218) = a 1-O-(1Z-alkenyl)-2-acyl-sn-glycero-3-phosphoethanolamine (MNXM1516) + H2O (WATER)
Mass and charge balanced.
EC numbers: 3.1.4.4 (phospholipase D)

The same reaction in each source database:
- Rhea 36219: a 1-O-(1Z-alkenyl)-2-acyl-sn-glycero-3-phosphoethanolamine + H2O = 1-O-(1Z-alkenyl)-2-acyl-sn-glycero-3-phosphate + ethanolamine + H(+)
